Pathway: ethanolamine degradation
Organism: Clostridium acetobutylicum (strain ATCC 824 / DSM 792 / JCM 1419 / IAM 19013 / LMG 5710 / NBRC 13948 / NRRL B-527 / VKM B-1787 / 2291 / W)

Class: Amine and polyamine degradation

Member: Ethanolamine ammonia-lyase small subunit, gene eutC (CA_C2717), UniProt Q97FL9, EC 4.3.1.7
  ethanolamine = acetaldehyde + NH4(+) [RHEA:15313]
  Cofactors: adenosylcob(III)alamin
  Location: Bacterial microcompartment
  Function: Catalyzes the deamination of various vicinal amino-alcohols to oxo compounds. Allows this organism to utilize ethanolamine as the sole source of nitrogen and carbon in the presence of external vitamin B12.
  Evidence for the pathway: by sequence model
